Nectin3 (MGI:MGI:1930171)
GO-CAM causal activity model. Organism: Mus musculus.

Annotated activities:
- Nectin3 acts causally upstream of or within protein localization to cell junction (primary input Frmd6) [direct assay: PMID 22512338]
- Nectin3 acts causally upstream of or within lens morphogenesis in camera-type eye [mutant phenotype: PMID 15728677]
- Nectin3 acts causally upstream of or within cell-cell adhesion [direct assay: PMID 12740392]
- Nectin3 acts causally upstream of or within retina morphogenesis in camera-type eye [mutant phenotype: PMID 15728677]
- Nectin3 acts causally upstream of or within cell adhesion [direct assay: PMID 10744716]
- Nectin3 acts causally upstream of or within protein localization to cell junction (primary input Pard3; primary input Frmd6) [mutant phenotype: PMID 22512338]
- Nectin3 acts causally upstream of or within fertilization [mutant phenotype: PMID 15728677]
Other statements:
- Nectin3 (located in adherens junction (part of ciliary epithelium)) [direct assay: PMID 15728677]
- Nectin3 (located in adherens junction (part of commissural neuron; part of medulla oblongata floor plate)) [direct assay: PMID 15328010]
- Nectin3 (located in adherens junction (part of medulla oblongata floor plate; part of CNS neuron (sensu Vertebrata))) [direct assay: PMID 15328010]
- Nectin3 (located in adherens junction (part of metencephalon floor plate; part of CNS neuron (sensu Vertebrata))) [direct assay: PMID 15328010]
- Nectin3 (located in adherens junction (part of metencephalon floor plate; part of commissural neuron)) [direct assay: PMID 15328010]
- Nectin3 (located in adherens junction) [direct assay: PMID 10744716]
- Nectin3 (located in apical junction complex (part of neural tube; part of neurecto-epithelial cell)) [direct assay: PMID 16249236]
- Nectin3 (located in apical junction complex) [direct assay: PMID 22512338]
- Nectin3 (located in cell-cell contact zone (part of organ of Corti; part of cochlear inner hair cell)) [direct assay: PMID 23533177]
- Nectin3 (located in cell-cell junction) [direct assay: PMID 12759359]